Compound: Dichloroacetonitrile
KEGG compound C19395

Properties
  Formula: C2HCl2N
  Exact mass: 108.9486
  Mol weight: 109.942

Cross-references
  CAS: 3018-12-0
  PubChem: 124490067
  ChEBI: 82444
